Pathway: polypeptide chain elongation
Organism: Helicobacter pylori (strain J99 / ATCC 700824) (Campylobacter pylori J99)

Class: Protein biosynthesis

Member: Elongation factor P, gene efp (jhp_0163), UniProt Q9ZMQ5
  Location: Cytoplasm
  Function: Involved in peptide bond synthesis. Stimulates efficient translation and peptide-bond synthesis on native or reconstituted 70S ribosomes in vitro. Probably functions indirectly by altering the affinity of the ribosome for aminoacyl-tRNA, thus increasing their reactivity as acceptors for peptidyl transferase (By similarity).
